Rho GTPase-activating protein 9 (gene ARHGAP9, UniProt Q9BRR9, HMDBP14118); also called Rho-type GTPase-activating protein 9

Organism: Homo sapiens
Specific function: GTPase activator for the Rho-type GTPases by converting them to an inactive GDP-bound state. Has a substantial GAP activity toward CDC42 and RAC1 and less toward RHOA. Has a role in regulating adhesion of hematopoietic cells to the extracellular matrix. Binds phosphoinositides, and has the highest affinity for phosphatidylinositol 3,4,5-trisphosphate, followed by phosphatidylinositol 3,4-bisphosphate and phosphatidylinositol 4,5-bisphosphate.
Domains: PH (PF00169), SH3_1 (PF00018), RhoGAP (PF00620)

Associated metabolites:
Phosphatidylinositol 3,4,5-trisphosphate

Gene Ontology:
Biological process: regulation of small GTPase mediated signal transduction; signal transduction; regulation of GTPase activity; neutrophil degranulation
Cellular component: secretory granule lumen; cytoplasm; cytosol; extracellular region
Molecular function: GTPase activator activity; phosphatidylinositol-3,4,5-trisphosphate binding

References:
PMID 14702039, PMID 15489334, PMID 19690332, PMID 16541075, PMID 17974005, PMID 23186163, PMID 19807924, PMID 11396949, PMID 17339315